Organism: Comamonadaceae
Source: RegPrecise 3
Regulator type: Transcription factor
Genomes: Acidovorax avenae subsp. citrulli AAC00-1 (6 genes); Delftia acidovorans SPH-1 (8 genes); Comamonas testosteroni KF-1 (3 genes)
Most common sites: ACTGGTAATACCAGT, ACTGGTATTACCAGT, ACTGGTCTGACCTGT, ACTGGTATGACCGGT, CGTGGTCTGACCAGT, ACCGGTCATACCAGT

Regulated gene orthologs, most conserved first:
- ureH (Ureidoglycolate hydrolase (EC 3.5.3.19)): 3 of 3 genomes (Aave_0207, Daci_5077, CtesDRAFT_0602)
- ureR (Transcriptional regulator, GntR family): 2 of 3 genomes (Aave_0212, Daci_0231)
- ureA (Amino acid ABC transporter, periplasmic substrate-binding protein): 2 of 3 genomes (Aave_0211, Daci_0230)
- ureB (Amino acid ABC transporter, permease protein): 2 of 3 genomes (Aave_0210, Daci_0229)
- ureC (Amino acid ABC transporter, permease protein): 2 of 3 genomes (Aave_0209, Daci_0228)
- ureD (Amino acid ABC transporter, ATP-binding protein): 2 of 3 genomes (Aave_0208, Daci_0227)
- ureT (major facilitator superfamily transporter): 2 of 3 genomes (Daci_5076, CtesDRAFT_0603)
- ureR2 (Transcriptional regulator, GntR family): 2 of 3 genomes (Daci_5075, CtesDRAFT_0604)

Regulog: UreR - Comamonadaceae
Regulator family: GntR/Others
